Organism: Pseudomonas aeruginosa PAO1
Location: Outer Membrane

Gene Ontology
Component: cell outer membrane; integral component of membrane

Protein: YfiB (yfiB, PA1119)